opn5 (ZFIN:ZDB-GENE-041001-179)
Organism: Danio rerio
Type: Gene Ontology causal activity model

Annotated activities:
- opn5 has 11-cis retinal binding [direct assay: PMID 24403072]
- opn5 has all-trans retinal binding [direct assay: PMID 24403072]
- opn5 acts causally upstream of or within absorption of visible light [direct assay: PMID 24403072]